Reactive Nitrogen Species
Homo sapiens, Comparative Toxicogenomics Database, MeSH D026361

Interactions in context:
- SNCA gene inhibits the reaction [DJR-1.1 mutant form promotes the reaction [manganese chloride results in increased abundance of Reactive Nitrogen Species]] (PMID 24452053)
- SNCA gene inhibits the reaction [PDR-1 mutant form promotes the reaction [manganese chloride results in increased abundance of Reactive Nitrogen Species]] (PMID 24452053)
- 1,3-dihydroxy-4,4,5,5-tetramethyl-2-(4-carboxyphenyl)tetrahydroimidazole inhibits the reaction [TNFSF10 protein results in increased abundance of Reactive Nitrogen Species] (PMID 20971099)
- Acetylcysteine inhibits the reaction [TNFSF10 protein results in increased abundance of Reactive Nitrogen Species] (PMID 20971099)
- Plant Extracts inhibits the reaction [TNFSF10 protein results in increased abundance of Reactive Nitrogen Species] (PMID 20971099)
- TNFSF10 protein results in increased abundance of Reactive Nitrogen Species (PMID 20971099)

Effects on cell and tissue processes:
- cyanidin-3-O-beta-glucopyranoside inhibits the reaction [[Palmitic Acid results in increased cellular response to fatty acid] results in increased abundance of [Reactive Oxygen Species co-treated with Reactive Nitrogen Species]], in Human Umbilical Vein Endothelial Cells (PMID 26422990)
- [Palmitic Acid results in increased cellular response to fatty acid] results in increased abundance of [Reactive Oxygen Species co-treated with Reactive Nitrogen Species], in Human Umbilical Vein Endothelial Cells (PMID 26422990)
- [Aflatoxin B1 affects reactive nitrogen species metabolic process] which results in increased abundance of Reactive Nitrogen Species, in HEK293 Cells (PMID 34089297)
- [tert-Butylhydroperoxide results in increased reactive nitrogen species metabolic process] which results in increased chemical synthesis of Reactive Nitrogen Species, in Kidney Tubules, Proximal, Cell Line (PMID 29410032)
